One subsystem of Koduru2022 - Lactobacillus salivarius ATCC 11741 (BioModels MODEL2210190008), a genome-scale metabolic model of Ligilactobacillus salivarius DSM 20555 = ATCC 11741: 86 reactions and 61 genes.

- Chorismate + L-Glutamine -> 4-amino-4-deoxychorismate + L-Glutamate in the cytoplasm. 4-amino-4-deoxychorismate synthase (EC 2.6.1.85), encoded by COBRAProtein35 [HMPREF0545_RS02030] or COBRAProtein36 [HMPREF0545_RS09050].
- 4-amino-4-deoxychorismate -> 4-Aminobenzoate + H+ + Pyruvate in the cytoplasm. 4-aminobenzoate synthase (EC 4.1.3.38), encoded by COBRAProtein34 [HMPREF0545_RS04140].
- H+ + 2 Pyruvate -> (S)-2-Acetolactate + CO2 in the cytoplasm. acetolactate synthase (Also catalyzes ACHBS) (EC 4.1.3.18), encoded by COBRAProtein19 [HMPREF0545_RS06890].
- Glyceraldehyde 3-phosphate + H+ + Pyruvate -> CO2 + 1-deoxy-D-xylulose 5-phosphate in the cytoplasm. 1-deoxy-D-xylulose 5-phosphate synthase (EC 2.2.1.7), encoded by COBRAProtein170 [HMPREF0545_RS02350].
- ATP + Dihydropteroate + L-Glutamate -> ADP + 7,8-Dihydrofolate + H+ + Phosphate in the cytoplasm. dihydrofolate synthase (EC 6.3.2.12), encoded by COBRAProtein154 [HMPREF0545_RS05390].
- 7,8-Dihydrofolate + H+ + NADPH <-> NADP+ + 5,6,7,8-Tetrahydrofolate in the cytoplasm. dihydrofolate reductase (EC 1.5.1.3), encoded by COBRAProtein153 [HMPREF0545_RS03965].
- 10-Formyltetrahydrofolate + 5-Amino-1-(5-Phospho-D-ribosyl)imidazole-4-carboxamide <-> 5-Formamido-1-(5-phospho-D-ribosyl)imidazole-4-carboxamide + 5,6,7,8-Tetrahydrofolate in the cytoplasm. phosphoribosylaminoimidazolecarboxamide formyltransferase (EC 2.1.2.3), encoded by COBRAProtein50 [HMPREF0545_RS03765].
- ATP + Formate + 5,6,7,8-Tetrahydrofolate -> 10-Formyltetrahydrofolate + ADP + Phosphate in the cytoplasm. formate-tetrahydrofolate ligase (EC 6.3.4.3), encoded by COBRAProtein178 [HMPREF0545_RS04285].
- 10-Formyltetrahydrofolate + L-Methionyl-tRNA (Met) -> N-Formylmethionyl-tRNA + H+ + 5,6,7,8-Tetrahydrofolate in the cytoplasm. Methionyl tRNA formyltransferase (EC 2.1.2.9), encoded by COBRAProtein185 [HMPREF0545_RS03475].
- 10-Formyltetrahydrofolate + N1-(5-Phospho-D-ribosyl)glycinamide <-> N2-Formyl-N1-(5-phospho-D-ribosyl)glycinamide + H+ + 5,6,7,8-Tetrahydrofolate in the cytoplasm. phosphoribosylglycinamide formyltransferase (EC 2.1.2.2), encoded by COBRAProtein218 [HMPREF0545_RS03760].
- N1-(5-Phospho-D-ribosyl)glycinamide + H2O + 5,10-Methenyltetrahydrofolate <-> N2-Formyl-N1-(5-phospho-D-ribosyl)glycinamide + 2 H+ + 5,6,7,8-Tetrahydrofolate in the cytoplasm. R04326 (EC 2.1.2.2), encoded by COBRAProtein218 [HMPREF0545_RS03760].
- L-Serine + 5,6,7,8-Tetrahydrofolate <-> Glycine + H2O + 5,10-Methylenetetrahydrofolate in the cytoplasm. glycine hydroxymethyltransferase (EC 2.1.2.1), encoded by COBRAProtein222 [HMPREF0545_RS04480].
- Glycine + NAD+ + 5,6,7,8-Tetrahydrofolate <-> CO2 + 5,10-Methylenetetrahydrofolate + NADH + Ammonium in the cytoplasm. glycine synthase (EC 2.1.2.10), encoded by COBRAProtein26 [HMPREF0545_RS06740].
- 5-Methyltetrahydrofolate + NADP+ <-> 2 H+ + 5,10-Methylenetetrahydrofolate + NADPH in the cytoplasm. methylenetetrahydrofolate reductase (NADPH2) (EC 1.5.1.20), no gene assigned.
- 5,10-Methylenetetrahydrofolate + NADP+ <-> 5,10-Methenyltetrahydrofolate + NADPH in the cytoplasm. methylenetetrahydrofolate dehydrogenase (NADP) (EC 1.5.1.5), encoded by COBRAProtein310 [HMPREF0545_RS03080].
- H2O + 5,10-Methenyltetrahydrofolate <-> 10-Formyltetrahydrofolate + H+ in the cytoplasm. methenyltetrahydrofolate cyclohydrolase (EC 3.5.4.9), encoded by COBRAProtein310 [HMPREF0545_RS03080].
- H2O + 5,10-Methenyltetrahydrofolate <-> 5-Formyltetrahydrofolate + H+ in the cytoplasm. S Aminomethyldihydrolipoylprotein 6S tetrahydrofolate aminomethyltransferase ammonia forming (EC 2.1.2.10), encoded by COBRAProtein218 [HMPREF0545_RS03760].
- 3-Methyl-2-oxobutanoate + H2O + 5,10-Methylenetetrahydrofolate <-> 2-Dehydropantoate + 5,6,7,8-Tetrahydrofolate in the cytoplasm. 5 10 Methylenetetrahydrofolate 3 methyl 2 oxobutanoate hydroxymethyltransferase (EC 2.1.2.11), encoded by COBRAProtein50 [HMPREF0545_RS03765].
- 2-Dehydropantoate + H+ + NADPH -> NADP+ + (R)-Pantoate in the cytoplasm. 2-dehydropantoate 2-reductase (EC 1.1.1.169), encoded by COBRAProtein163 [HMPREF0545_RS08635].
- 2-Dehydropantoate <-> 3-Methyl-2-oxobutanoate + Formaldehyde in the cytoplasm. 2 dehydropantoate formaldehyde lyase 3 methyl 2 oxobutanoate forming (EC 4.1.2.12), encoded by COBRAProtein50 [HMPREF0545_RS03765].
- ATP + L-Glutamate + 5,6,7,8-Tetrahydrofolate <-> ADP + H+ + Phosphate + Tetrahydrofolyl Glu 2 in the cytoplasm. Tetrahydrofolate:L-glutamate gamma-ligase (ADP-forming) (EC 6.3.2.17), encoded by COBRAProtein154 [HMPREF0545_RS05390].
- N-Formimidoyl-L-glutamate + H+ + 5,6,7,8-Tetrahydrofolate -> 5-Formiminotetrahydrofolate + L-Glutamate in the cytoplasm. 5 Formiminotetrahydrofolate L glutamate N formiminotransferase (EC 2.1.2.5), encoded by COBRAProtein185 [HMPREF0545_RS03475].
- 2-Oxoglutarate + O-Phospho-4-hydroxy-L-threonine <-> L-Glutamate + 2-Oxo-3-hydroxy-4-phosphobutanoate in the cytoplasm. O Phospho 4 hydroxy L threonine 2 oxoglutarate aminotransferase (EC 2.6.1.52), encoded by COBRAProtein405 [HMPREF0545_RS06490].
- Glycine + NAD+ + thglu3 <-> CO2 + mlthglu3 + NADH + Ammonium in the cytoplasm. glycine synthase (EC 2.1.2.10), encoded by COBRAProtein26 [HMPREF0545_RS06740].
- H+ + mlthglu3 + NADP+ -> methglu3 + NADPH in the cytoplasm. methylenefolylpolyglutamate dehydrogenase (NAD) (EC 1.5.1.5), encoded by COBRAProtein310 [HMPREF0545_RS03080].
- H2O + methglu3 <-> 10fthglu3 + H+ in the cytoplasm. methenylfolylpolyglutamate cyclohydrolase (EC 3.5.4.9), encoded by COBRAProtein310 [HMPREF0545_RS03080].
- L-Serine + thglu3 <-> Glycine + H2O + mlthglu3 in the cytoplasm. glycine hydroxymethyltransferase (EC 2.1.2.1), encoded by COBRAProtein222 [HMPREF0545_RS04480].
- 7,8-Dihydrofolate + NADP+ <-> Folate + NADPH in the cytoplasm. dihydrofolate reductase (EC 1.5.1.3), encoded by COBRAProtein153 [HMPREF0545_RS03965].
- 5-amino-1-(5-phospho-D-ribosyl)imidazole + H2O -> 4-Amino-5-hydroxymethyl-2-methylpyrimidine + Glycolaldehyde + 0.5 O2 + Phosphate in the cytoplasm. 4-amino-5-hydroxymethyl-2-methylpyrimidine synthetase, encoded by COBRAProtein49 [HMPREF0545_RS07965].
- 4-Amino-5-hydroxymethyl-2-methylpyrimidine + ATP -> 4-Amino-2-methyl-5-phosphomethylpyrimidine + ADP + H+ in the cytoplasm. hydroxymethylpyrimidine kinase (ATP) (EC 2.7.1.49), encoded by COBRAProtein273 [HMPREF0545_RS07615].
- 4-Amino-2-methyl-5-phosphomethylpyrimidine + ATP -> 2-Methyl-4-amino-5-hydroxymethylpyrimidine diphosphate + ADP in the cytoplasm. phosphomethylpyrimidine kinase (EC 2.7.4.7), encoded by COBRAProtein273 [HMPREF0545_RS07615].
- S-Adenosyl-L-methionine + Dethiobiotin + Reduced ferredoxin + [2Fe-2S] iron-sulfur cluster -> Biotin + 5'-Deoxyadenosine + Oxidized ferredoxin + H+ + L-Methionine + [2Fe-1S] desulfurated iron-sulfur cluster in the cytoplasm. Biotin synthase (EC 2.8.1.6), encoded by COBRAProtein94 [HMPREF0545_RS09225] and COBRAProtein95 [HMPREF0545_RS09230].
- ATP + Biotin + H+ -> Biotinyl 5 AMP + Diphosphate in the cytoplasm. biotin-[acetyl-CoA-carboxylase] ligase (EC 6.3.4.15), encoded by COBRAProtein92 [HMPREF0545_RS02095].
- Apo carboxylase + Biotinyl 5 AMP -> AMP + Holo-carboxylase in the cytoplasm. Biotinyl-5'-AMP:apo-[carboxylase] ligase (AMP-forming) (EC 6.3.4.15), encoded by COBRAProtein92 [HMPREF0545_RS02095].
- Biocyt c + H2O <-> Biotin + L-Lysine in the cytoplasm. N6 D Biotinyl L lysine amidohydrolase (EC 3.5.1.12), encoded by COBRAProtein509 [HMPREF0545_RS06655] or COBRAProtein441 [HMPREF0545_RS08230].
- H+ + NADPH + Riboflavin -> NADP+ + Reduced riboflavin in the cytoplasm. flavin reductase (EC 1.5.1.30), encoded by COBRAProtein181 [HMPREF0545_RS07900] or COBRAProtein182 [HMPREF0545_RS07905] or COBRAProtein180 [HMPREF0545_RS07620].
- 5-Formyltetrahydrofolate + ATP -> ADP + 5,10-Methenyltetrahydrofolate + Phosphate in the cytoplasm. 5-formyltetrahydrofolate cyclo-ligase (EC 6.3.3.2), encoded by COBRAProtein190 [HMPREF0545_RS03155].
- ATP + NAD+ -> ADP + H+ + NADP+ in the cytoplasm. NAD kinase (EC 2.7.1.23), encoded by COBRAProtein329 [HMPREF0545_RS09365].
- H+ + Menaquinone 7 + NADPH <-> fs_mqn3 + Menaquinol 7 + NADP+ in the cytoplasm. NAD(P)H dehydrogenase (quinone) (EC 1.6.5.2), encoded by COBRAProtein331 [HMPREF0545_RS04915] or COBRAProtein330 [HMPREF0545_RS01350].
- 5-Amino-6-(5'-phosphoribitylamino)uracil + H2O -> 4-(1-D-Ribitylamino)-5-aminouracil + Phosphate in the cytoplasm. pyrimidine phosphatase (EC 3.1.3.-), encoded by COBRAProtein385 [HMPREF0545_RS07115].
- ATP + (R)-Pantothenate -> D-4'-Phosphopantothenate + ADP + H+ in the cytoplasm. pantothenate kinase (EC 2.7.1.33), encoded by COBRAProtein390 [HMPREF0545_RS07875].
- D-4'-Phosphopantothenate + CTP + L-Cysteine -> N-((R)-4-Phosphopantothenoyl)-L-cysteine + CMP + H+ + Diphosphate in the cytoplasm. phosphopantothenate-cysteine ligase (EC 6.3.2.5), encoded by COBRAProtein392 [HMPREF0545_RS03465].
- N-((R)-4-Phosphopantothenoyl)-L-cysteine + H+ -> CO2 + Pantetheine 4'-phosphate in the cytoplasm. phosphopantothenoylcysteine decarboxylase (EC 4.1.1.36), encoded by COBRAProtein392 [HMPREF0545_RS03465].
- ATP + H+ + Pantetheine 4'-phosphate <-> Dephospho-CoA + Diphosphate in the cytoplasm. pantetheine-phosphate adenylyltransferase (EC 2.7.7.3), encoded by COBRAProtein416 [HMPREF0545_RS03720].
- ATP + Dephospho-CoA -> ADP + CoA + H+ in the cytoplasm. dephospho-CoA kinase (EC 2.7.1.24), encoded by COBRAProtein161 [HMPREF0545_RS02875].
- D-4'-Phosphopantothenate + ATP + L-Cysteine -> N-((R)-4-Phosphopantothenoyl)-L-cysteine + AMP + H+ + Diphosphate in the cytoplasm. 4 Phosphopantothenate L cysteine ligase (EC 6.3.2.5), encoded by COBRAProtein392 [HMPREF0545_RS03465].
- ATP + Pyridoxamine -> ADP + H+ + Pyridoxamine 5'-phosphate in the cytoplasm. pyridoxal kinase (Pyridoxamine) (EC 2.7.1.35), encoded by COBRAProtein421 [HMPREF0545_RS07275].
- ATP + Pyridoxal -> ADP + H+ + Pyridoxal 5'-phosphate in the cytoplasm. pyridoxal kinase (Pyridoxal) (EC 2.7.1.35), encoded by COBRAProtein421 [HMPREF0545_RS07275].
- ATP + Riboflavin -> ADP + flavin mononucleotide + H+ in the cytoplasm. riboflavin kinase (EC 2.7.1.26), encoded by COBRAProtein186 [HMPREF0545_RS03285].
- ATP + flavin mononucleotide + H+ -> FAD + Diphosphate in the cytoplasm. FMN adenylyltransferase (EC 2.7.7.2), encoded by COBRAProtein186 [HMPREF0545_RS03285].
- flavin mononucleotide + H+ + NADPH -> Reduced FMN + NADP+ in the cytoplasm. FMN reductase (NADPH) (EC 1.5.1.38), encoded by COBRAProtein182 [HMPREF0545_RS07905] or COBRAProtein181 [HMPREF0545_RS07900] or COBRAProtein180 [HMPREF0545_RS07620].
- flavin mononucleotide + H+ + NADH -> Reduced FMN + NAD+ in the cytoplasm. FMNH2 NAD oxidoreductase (EC 1.5.1.42), encoded by COBRAProtein505 [HMPREF0545_RS08045] or COBRAProtein504 [HMPREF0545_RS06980] or COBRAProtein503 [HMPREF0545_RS05910].
- ATP + Thiamin -> AMP + H+ + Thiamine diphosphate in the cytoplasm. thiamine diphosphokinase (EC 2.7.6.2), encoded by COBRAProtein459 [HMPREF0545_RS03500].
- ATP + Thiamin monophosphate <-> ADP + Thiamine diphosphate in the cytoplasm. ATP thiamin phosphate phosphotransferase (EC 2.7.4.16), encoded by COBRAProtein386 [HMPREF0545_RS03835].
- H2O + Thiamine diphosphate -> H+ + Phosphate + Thiamin monophosphate in the cytoplasm. Thiamin diphosphate phosphohydrolase (EC 3.6.1.15), encoded by COBRAProtein582 [HMPREF0545_RS07145].
- D-Erythrose 4-phosphate + H2O + NAD+ -> 4-Phospho-D-erythronate + 2 H+ + NADH in the cytoplasm. D erythrose 4 phosphate NAD oxidoreductase (EC 1.2.1.72), encoded by COBRAProtein217 [HMPREF0545_RS05880].
- GTP + H2O -> 2-Amino-4-hydroxy-6-(erythro-1,2,3-trihydroxypropyl)dihydropteridine triphosphate + Formate + H+ in the cytoplasm. GTP cyclohydrolase I (EC 3.5.4.16), encoded by COBRAProtein37 [HMPREF0545_RS04710].
- 2-Amino-4-hydroxy-6-(erythro-1,2,3-trihydroxypropyl)dihydropteridine triphosphate + H2O -> Dihydroneopterin monophosphate + H+ + Diphosphate in the cytoplasm. Dihydroneopterin triphosphate pyrophosphatase (EC 3.6.1.67), encoded by COBRAProtein160 [HMPREF0545_RS05550].
- 2-Amino-4-hydroxy-6-(erythro-1,2,3-trihydroxypropyl)dihydropteridine triphosphate -> 6-Pyruvoyl-5,6,7,8-tetrahydropterin + Inorganic triphosphate in the cytoplasm. 6-pyruvoyltetrahydropterin synthase (EC 4.2.3.12), encoded by COBRAProtein415 [HMPREF0545_RS04615].
- 2-Amino-4-hydroxy-6-(erythro-1,2,3-trihydroxypropyl)dihydropteridine triphosphate + 3 H2O -> 2-Amino-4-hydroxy-6-(D-erythro-1,2,3-trihydroxypropyl)-7,8-dihydropteridine + 2 H+ + 3 Phosphate in the cytoplasm. 2 Amino 4 hydroxy 6 erythro 1 2 3 trihydroxypropyl dihydropteridine triphosphate phosphohydrolase alkaline optimum (EC 3.1.3.1), encoded by COBRAProtein160 [HMPREF0545_RS05550].
- ATP + Formate + thglu3 -> 10fthglu3 + ADP + Phosphate in the cytoplasm. formate-folylpolyglutamate ligase (EC 6.3.4.3), encoded by COBRAProtein178 [HMPREF0545_RS04285].
- Formamidopyrimidine nucleoside triphosphate + H2O <-> Formate + 2 H+ + Triaminopyrimidine triphosphate in the cytoplasm. formamidopyrimidine nucleoside triphosphate amidohydrolase (EC 3.5.4.16), encoded by COBRAProtein37 [HMPREF0545_RS04710].
- Triaminopyrimidine triphosphate <-> 2,5-Diamino-6-(5-triphosphoryl-3,4-trihydroxy-2-oxopentyl)- amino-4-oxopyrimidine in the cytoplasm. 2 5 Diaminopyrimidine nucleoside triphosphate mutase (EC 1.4.1.2), encoded by COBRAProtein37 [HMPREF0545_RS04710].
- 2,5-Diamino-6-(5-triphosphoryl-3,4-trihydroxy-2-oxopentyl)- amino-4-oxopyrimidine -> 2-Amino-4-hydroxy-6-(erythro-1,2,3-trihydroxypropyl)dihydropteridine triphosphate + H2O in the cytoplasm. 2 Amino 4 hydroxy 6 erythro 1 2 3 trihydroxypropyl dihydropteridine triphosphate hydrolase (EC 3.5.4.16), encoded by COBRAProtein37 [HMPREF0545_RS04710].
- ATP + Pyridoxine <-> ADP + H+ + Pyridoxine 5'-phosphate in the cytoplasm. ATP pyridoxine 5 phosphotransferase (EC 2.7.1.35), encoded by COBRAProtein421 [HMPREF0545_RS07275] or COBRAProtein276 [HMPREF0545_RS07975].
- ATP + N Ribosylnicotinamide <-> ADP + H+ + NMN in the cytoplasm. ATP N ribosylnicotinamide 5 phosphotransferase (EC 2.7.1.22), encoded by COBRAProtein186 [HMPREF0545_RS03285].
- ATP + H+ + NMN <-> NAD+ + Diphosphate in the cytoplasm. ATP nicotinamide nucleotide adenylyltransferase (EC 2.7.7.1), encoded by COBRAProtein336 [HMPREF0545_RS02930].
- GTP + H2O + H+ -> Formamidopyrimidine nucleoside triphosphate in the cytoplasm. GTP 8 9 hydrolase (EC 3.5.4.29), encoded by COBRAProtein37 [HMPREF0545_RS04710].
- Adenylyl-[sulfur-carrier protein] + [2Fe-2S] iron-sulfur cluster <-> Thiocarboxy-[sulfur-carrier protein] in the cytoplasm. [enzyme]-S-sulfanyl-L-cysteine:adenylyl-[sulfur-carrier protein] sulfurtransferase (EC 2.8.1.4), encoded by COBRAProtein325 [HMPREF0545_RS05400].
- Malonyl-[acyl-carrier protein] + Malonyl-CoA methyl ester -> CO2 + CoA + H+ + 3-Oxo-glutaryl-[acyl-carrier protein] methyl ester in the cytoplasm. 3-Oxo-glutaryl-[ACP] methyl ester synthase (EC 1.1.1.100), encoded by COBRAProtein7 [HMPREF0545_RS02700].
- NADPH + 3-Oxo-glutaryl-[acyl-carrier protein] methyl ester -> H+ + 3-Hydroxyglutaryl-[acyl-carrier protein] methyl ester + NADP+ in the cytoplasm. 3-Oxo-glutaryl-[ACP] methyl ester reductase (EC 1.1.1.100), encoded by COBRAProtein5 [HMPREF0545_RS02695] or COBRAProtein6 [HMPREF0545_RS08225].
- 3-Hydroxyglutaryl-[acyl-carrier protein] methyl ester -> Enoylglutaryl-[acyl-carrier protein] methyl ester + H2O in the cytoplasm. 3-Oxo-glutaryl-[ACP] methyl ester dehydratase (EC 4.2.1.59), encoded by COBRAProtein3 [HMPREF0545_RS02670].
- Enoylglutaryl-[acyl-carrier protein] methyl ester + NADH -> Glutaryl-[acyl-carrier protein] methyl ester + H+ + NAD+ in the cytoplasm. Enoylglutaryl-[ACP] methyl ester reductase (EC 1.3.1.9), encoded by COBRAProtein339 [HMPREF0545_RS01505].
- Glutaryl-[acyl-carrier protein] methyl ester + H+ + Malonyl-[acyl-carrier protein] -> Acyl carrier protein + CO2 + 3-Oxo-pimeloyl-[acyl-carrier protein] methyl ester in the cytoplasm. 3-Oxo-pimeloyl-[ACP] methyl ester synthase (EC 2.3.1.41), encoded by COBRAProtein7 [HMPREF0545_RS02700].
- Acyl carrier protein + H2O -> Apoprotein + H+ + Pantetheine 4'-phosphate in the cytoplasm. acyl carrier protein phosphodiesterase (EC 3.1.4.14), encoded by COBRAProtein29 [HMPREF0545_RS01945]. Closed in the default model.
- Apoprotein + CoA -> Acyl carrier protein + H+ + Adenosine 3',5'-bisphosphate in the cytoplasm. acyl-carrier protein synthase (EC 2.7.8.7), encoded by (COBRAProtein31 [HMPREF0545_RS03535] and COBRAProtein29 [HMPREF0545_RS01945]) or (COBRAProtein30 [HMPREF0545_RS02685] and COBRAProtein29 [HMPREF0545_RS01945]).
- H+ + NADPH + 3-Oxo-pimeloyl-[acyl-carrier protein] methyl ester -> 3-Hydroxypimeloyl-[acyl-carrier protein] methyl ester + NADP+ in the cytoplasm. 3-Oxo-pimeloyl-[ACP] methyl ester reductase (EC 1.1.1.100), encoded by COBRAProtein5 [HMPREF0545_RS02695] or COBRAProtein6 [HMPREF0545_RS08225].
- 3-Hydroxypimeloyl-[acyl-carrier protein] methyl ester -> Enoylpimeloyl-[acyl-carrier protein] methyl ester + H2O in the cytoplasm. 3-Oxo-pimeloyl-[ACP] methyl ester dehydratase (EC 4.2.1.59), encoded by COBRAProtein3 [HMPREF0545_RS02670].
- Enoylpimeloyl-[acyl-carrier protein] methyl ester + NADH -> H+ + NAD+ + Pimeloyl-[acyl-carrier protein] methyl ester in the cytoplasm. Enoylpimeloyl-[ACP] methyl ester reductase (EC 1.3.1.9), encoded by COBRAProtein339 [HMPREF0545_RS01505].
- H2O + NAD+ -> ADPribose + H+ + Nicotinamide in the cytoplasm. NAD nucleotidase (EC 3.2.2.5), no gene assigned.
- H2O + Nicotinamide -> Nicotinate + Ammonium in the cytoplasm. Nicotinamide amidohydrolase (EC 3.5.1.19), encoded by COBRAProtein277 [HMPREF0545_RS08015].
- H+ + Nicotinate + 5-Phospho-alpha-D-ribose 1-diphosphate -> Nicotinate D-ribonucleotide + Diphosphate in the cytoplasm. NAPRTase (EC 2.4.2.11), encoded by COBRAProtein333 [HMPREF0545_RS06270].
- ATP + H+ + Nicotinate D-ribonucleotide -> Deamino-NAD+ + Diphosphate in the cytoplasm. nicotinate-nucleotide adenylyltransferase (EC 2.7.7.18), encoded by COBRAProtein336 [HMPREF0545_RS02930].
- ATP + Deamino-NAD+ + Ammonium -> AMP + H+ + NAD+ + Diphosphate in the cytoplasm. NAD synthase (nh4) (EC 6.3.1.5), encoded by COBRAProtein332 [HMPREF0545_RS06265].
- ATP + Deamino-NAD+ + L-Glutamine + H2O -> AMP + L-Glutamate + H+ + NAD+ + Diphosphate in the cytoplasm. NAD synthase (glutamine-hydrolysing) (EC 6.3.5.1), encoded by COBRAProtein332 [HMPREF0545_RS06265].
- ATP + H2O + Nicotinate + 5-Phospho-alpha-D-ribose 1-diphosphate -> ADP + Nicotinate D-ribonucleotide + Phosphate + Diphosphate in the cytoplasm. nicotinic acid mononucleotide pyrophosphorylase (EC 2.4.2.11), encoded by COBRAProtein333 [HMPREF0545_RS06270].

Genes: COBRAProtein19, COBRAProtein29, COBRAProtein31, COBRAProtein30, COBRAProtein34, COBRAProtein35, COBRAProtein36, COBRAProtein49, COBRAProtein50, COBRAProtein92, COBRAProtein94, COBRAProtein95, COBRAProtein153, COBRAProtein154, COBRAProtein160, COBRAProtein161, COBRAProtein163, COBRAProtein170, COBRAProtein178, COBRAProtein181, COBRAProtein182, COBRAProtein180, COBRAProtein185, COBRAProtein186, COBRAProtein190, COBRAProtein218, COBRAProtein222, COBRAProtein26, COBRAProtein273, COBRAProtein310, COBRAProtein329, COBRAProtein331, COBRAProtein330, COBRAProtein332, COBRAProtein333, COBRAProtein336, COBRAProtein385, COBRAProtein390, COBRAProtein392, COBRAProtein415, COBRAProtein416, COBRAProtein421, COBRAProtein459, COBRAProtein217, COBRAProtein37, COBRAProtein505, COBRAProtein504, COBRAProtein503, COBRAProtein509, COBRAProtein441, COBRAProtein277, COBRAProtein276, COBRAProtein386, COBRAProtein405, COBRAProtein339, COBRAProtein325, COBRAProtein3, COBRAProtein5, COBRAProtein6, COBRAProtein7, COBRAProtein582

Subsystem: Vitamin compounds metabolism